Subunit: TNFRSF10A
Organism: Homo sapiens

Complexes listed under this subunit:
- TNFRSF10A x3, TNFSF10 x3 [PDB; PDB:5cir]